brigatinib
Rattus norvegicus, Comparative Toxicogenomics Database, MeSH C000598580

Effects on cell and tissue processes:
- brigatinib results in increased activation of cysteine-type endopeptidase activity involved in apoptotic process, in Hepatocytes, Cells, Cultured (PMID 29655783)
- brigatinib results in decreased ATP biosynthetic process, in Hepatocytes, Cells, Cultured (PMID 29655783)
